RHEA:58556: 17-dehydrostemmadenine + H2O = (16S)-deshydroxymethyl-stemmadenine + formate

Left side:
- 17-dehydrostemmadenine [methyl (1S,2S,16E)-16-ethylidene-2-formyl-4,14-diazatetracyclo[12.2.2.03,11.05,10]octadeca-3(11),5(10),6,8-tetraene-2-carboxylate]: CHEBI:142667; formula C21H24N2O3, charge 0; SMILES C/C=C1/CN2CCc3c([nH]c4ccccc34)[C@@](C=O)(C(=O)OC)[C@H]1CC2
- H2O [water]: CHEBI:15377; formula H2O, charge 0; SMILES O
Right side:
- (16S)-deshydroxymethyl-stemmadenine [(16S)-deshydroxymethyl-stemmadenine(1+)]: CHEBI:142671; formula C20H25N2O2, charge 1; SMILES C/C=C1/C[NH+]2CCc3c([nH]c4ccccc34)[C@@H](C(=O)OC)[C@H]1CC2
- formate: CHEBI:15740; formula CHO2, charge -1; SMILES O=C[O-]
Reaction SMILES (left to right): [H][C@@]12CCN(CC/C3=C(\NC4=C3C=CC=C4)[C@@]1(C=O)C(=O)OC)C/C2=C/C.[H]O[H]>>[H][C@@]12CC[NH+](CC/C3=C(\NC4=C3C=CC=C4)[C@H]1C(=O)OC)C/C2=C/C.[H]C(=O)[O-]
Status: approved, chemically balanced.
Comment: RHEA:58556 part of RHEA:58524. This reaction can occur spontaneously.

Literature: PMID:29511102
